Possible Drosophila melanogaster genes, matched automatically to the figure's text: fj, Mer, kibra, dco, Zyx, app, hpo, mats, wts, yki, sc, hth, ft, sav, crb, cr-b

Caption: “Hpo signaling pathway in Drosophila.” Schematic representation of Hippo kinases cascade and of its modulation by apical transmenbrame protein complexes.
Paper: Hippo and rassf1a Pathways: A Growing Affair. Francesca Fausti, et al. Mol Biol Int. 2012;2012:307628. PMC3399428, Figure 1
Pathway figure: “Hpo signaling pathway in Drosophila.” Schematic representation of Hippo kinases cascade and of its modulation by apical transmenbrame protein complexes
